*Stilbene, Coumarine, and Lignin Metabolism in an unnamed organism
Subsystem of  (BioModels MODEL2408040003), a genome-scale metabolic model of an unnamed organism. It holds 6 reactions and 3 genes.

1. 4-Coumarate:CoA ligase (AMP-forming) (4COUCOAL), EC 6.2.1.12
   ATP + Coenzyme_A + 4_Coumarate => AMP + Diphosphate + 4 Coumaroyl CoA  (cytosol)
   Genes: LdBPK_190940 or LdBPK_190970

2. Ferulate:CoA ligase (AMP-forming) (FERCOAL), EC 6.2.1.13
   ATP + 3 H + Coenzyme_A + Ferulate => AMP + Diphosphate + Feruloyl_CoA  (cytosol)
   Genes: LdBPK_190940 or LdBPK_190970

3. Sinapate:CoA ligase (AMP-forming) (SINCOAL), EC 6.2.1.14
   ATP + 3 H + Coenzyme_A + Sinapate => AMP + Diphosphate + Sinapoyl_CoA  (cytosol)
   Genes: LdBPK_190940 or LdBPK_190970

4. 3,4-Dihydroxy-trans-cinnamate:CoA ligase (AMP-forming) (TCAFCOAL), EC 6.2.1.15
   ATP + 3 H + Coenzyme_A + 3 4 Dihydroxy trans cinnamate => AMP + Diphosphate + Caffeoyl_CoA  (cytosol)
   Genes: LdBPK_190940 or LdBPK_190970

5. trans-Cinnamate:CoA ligase (AMP-forming) (TCINCOAL), EC 6.2.1.16
   ATP + 4 H + Coenzyme_A + trans_Cinnamate => AMP + Diphosphate + Cinnamoyl_CoA  (cytosol)
   Genes: LdBPK_190940 or LdBPK_190970

6. 3,4',5-Trihydroxystilbene hydroxylase (THDSTIL), EC 1.14.-.-
   H2O + 3 4 5 Trihydroxystilbene => 2 H + 3 3 4 5 Tetrahydroxystilbene  (cytosol)
   Genes: LdBPK_270090

Genes: LdBPK_190940, LdBPK_190970, LdBPK_270090